MNXR158135: LPS heptose kinase II Pputida LPS core synthesis

Reaction: Heptosyl 1 3 phospho 4 heptosyl 1 5 kdo2 lipidA + ATP = Heptosyl 1 3 biphospho 2 4 heptosyl 1 5 kdo2 lipidA + ADP
Not balanced or not checked.

The same reaction in each source database:
- BiGG HEPK2_kt (LPS heptose kinase II Pputida LPS core synthesis): ADP C10H12N5O10P2 + H+ + Heptosyl  1 3  biphospho    2   4  heptosyl  1 5  kdo2 lipidA = ATP C10H12N5O13P3 + Heptosyl  1 3  phospho   4  heptosyl  1 5  kdo2 lipidA
